Trehalose degradation in Mycobacterium tuberculosis (strain ATCC 25618 / H37Rv)

Class: Glycan degradation

Sub-pathway: D-glucose from alpha,alpha-trehalose
Step 1 of 1: Trehalase, gene Rv2402, UniProt P71741, EC 3.2.1.28
  alpha,alpha-trehalose + H2O = alpha-D-glucose + beta-D-glucose [RHEA:32675] PMID:17319935
  Cofactors: phosphate
